Reaction: Galactosylglycerol + 2 Fatty acid <-> 1,2-Diacyl-3-beta-D-galactosyl-sn-glycerol (SABIO-RK)